Yeast TMA17
GO-CAM causal activity model. Organism: Saccharomyces cerevisiae S288C.

Activities:
1. enzyme activator activity, enabled by TMA17 [PMID 32160528]
   occurs in: fatty acid synthase complex [PMID 32160528]
   part of: fatty acid biosynthetic process [PMID 32160528]

Gene products: TMA17